Taxa-4(20),11(12)-dien-5alpha-yl acetate (cpd08694) in ModelSEED biochemistry

formula C22H34O2, charge 0, mass 330.0; SMILES C=C1[C@@H](OC(C)=O)CC[C@@]2(C)CCC3=C(C)CC[C@@H](C[C@H]12)C3(C)C; InChIKey APIZAZFFQBVSJA-ZJDLJICXSA-N

Synonyms: (5alpha)-taxa-4(20),11-dien-5-yl acetate; taxa-4(20),11-dien-5-alpha-yl acetate; taxa-4(20),11-dien-5alpha-yl acetate; taxa-4(20),11-dien-5alphayl acetate

KEGG C11896; MetaCyc TAXA-42011-DIEN-5-ALPHA-YL-ACETATE; ChEBI 30042

Formed in:
- Acetyl-CoA + Taxa-4(20),11(12)-dien-5alpha-ol <=> CoA + Taxa-4(20),11(12)-dien-5alpha-yl acetate (rxn04180, EC 2.3.1.162)
Consumed in:
- NADPH + O2 + H+ + Taxa-4(20),11(12)-dien-5alpha-yl acetate => H2O + NADP + 5alpha-Acetoxytaxa-4(20),11(12)-dien-10beta-ol (rxn04182, EC 1.14.13.76)
- O2 + Taxa-4(20),11(12)-dien-5alpha-yl acetate + Reduced flavin <=> H2O + H+ + 5alpha-Acetoxytaxa-4(20),11(12)-dien-10beta-ol + Flavin (rxn48051, EC 1.14.14.105)
- O2 + Taxa-4(20),11(12)-dien-5alpha-yl acetate + reduced [NADPH--hemoprotein reductase] <=> H2O + H+ + 5alpha-Acetoxytaxa-4(20),11(12)-dien-10beta-ol + oxidized [NADPH--hemoprotein reductase] (rxn48970)